Pathway figure: Noncanonical NFKB signaling pathway
Paper: Expanding the Interactome of the Noncanonical NF-κB Signaling Pathway. Katharina L. Willmann, et al. J Proteome Res. 2016 Sep 2;15(9):2900-2909. PMC5295629, F1
Text mining of the figure suggests these Homo sapiens genes: LTB, TRAF2, TRAF3, RELB
Text mining of the figure suggests these Mus musculus genes: Ltb, Traf2, Traf3, Relb

Caption: Noncanonical NF-κB signaling pathway. (A) Schematic depiction of the function and key proteins of noncanonical NF-κB signaling. Proteins used in this study are marked by a red asterisk. (B) HEK293 Flp-In stable cell line system expressing SH-tagged NIKwt, NIKK429A/K430A, and NIKP565R upon doxycycline induction. IB showing expression of NIK upon doxycycline treatment and NF-κB2/p100 processing due to expression of NIKwt. This is a reduced depiction of the IB shown in Supplementary Figure S2B. Gray dotted lines indicate IB lanes that are not adjacent to one another.
